Maturation of Notch precursor via proteolytic cleavage
Signed pathway graph from Reactome. Organism: Homo sapiens.

- NTM-NEC 2 heterodimer is a complex of FURIN, NOTCH2
- NTM-NEC 3 heterodimer is a complex of FURIN, NOTCH3
- NTM-NEC 4 heterodimer is a complex of FURIN, NOTCH4
- NTM-NEC 1 heterodimer is a complex of FURIN, UniProt:P46531 NOTCH1

Genes (5): FURIN, NOTCH1, NOTCH2, NOTCH3, NOTCH4